SAD-128
Homo sapiens, Comparative Toxicogenomics Database, MeSH C016845

SAD-128 analog results in decreased activity of protein:
- ACHE (PMID 21703337)

Interactions in context:
- SAD-128 analog inhibits the reaction [epibatidine binds to CHRNA7 protein] (PMID 21703337)
